Relations of Homo sapiens RPS6KB2-AS1 in Comparative Toxicogenomics Database, through Pathway Commons

RPS6KB2-AS1 is affected by sodium arsenite [PMID 34032870].